Relations of Homo sapiens VWCE in Comparative Toxicogenomics Database, through Pathway Commons
Gene-to-gene relations here were derived automatically, often by joining two papers through a shared chemical. They need not mean that one gene acts on the other.

VWCE has its expression controlled by NOG [PMID 27188386].
VWCE is affected by 2,3,7,8-tetrachlorodibenzodioxine [PMID 20106945, 22298810, 26159488, 26377647, 32109520]; 2-palmitoylglycerol [PMID 37199045]; 3-methylcholanthrene [PMID 20348232]; N(alpha)-methyl-L-tryptophan [PMID 31054353]; Resveratrol [PMID 23557933]; Rosiglitazone [PMID 25596134]; Tungsten carbide [PMID 18078969]; aflatoxin B1 [PMID 20106945, 22100608, 27153756, 30157460, 32234424]; aristolochic acid A [PMID 33212167]; benzo[a]pyrene [PMID 20064835, 20106945, 27901495, 32234424, 35870112]; benzo[a]pyrene diol epoxide I [PMID 20382639]; cisplatin [PMID 27392435]; cobalt atom [PMID 18078969]; copper(II) sulfate [PMID 19549813]; cyclosporin A [PMID 25562108]; dicrotophos [PMID 28302478]; dioxygen [PMID 25596134]; dorsomorphin [PMID 27188386]; doxorubicin [PMID 30031762]; formaldehyde [PMID 23649840]; hydrogen peroxide [PMID 20044591]; ibuprofen [PMID 25596134]; methyl methanesulfonate [PMID 23649840]; ozone [PMID 35430440]; phenylmercury acetate [PMID 26272509, 27188386].
VWCE is affected by propanal [PMID 26079696]; sodium arsenite [PMID 29301061]; sodium dodecyl sulfate [PMID 31734321]; trichostatin A [PMID 24935251]; tunicamycin [PMID 22378314]; urethane [PMID 28818685]; valproic acid [PMID 25979313, 29154799].
VWCE is in a complex with AHR.